MNXR153875: Uptake of 2-hydroxy-atorvastatin-lactone into hepatocytes

Reaction: hydrogencarbonate (MNXM1094693) [side 1] + 2-hydroxy-atorvastatin-lactone / ortho-hydroxy-atorvastatin lactone (MNXM744413) [side 2] = hydrogencarbonate (MNXM1094693) [side 2] + 2-hydroxy-atorvastatin-lactone / ortho-hydroxy-atorvastatin lactone (MNXM744413) [side 1]
Mass and charge balanced. Transport between compartments.

The same reaction in each source database:
- BiGG 2HATVLACthc (Uptake of 2-hydroxy-atorvastatin-lactone into hepatocytes): Bicarbonate [extracellular] + 2-hydroxy-atorvastatin-lactone / ortho-hydroxy-atorvastatin lactone [cytosol] = Bicarbonate [cytosol] + 2-hydroxy-atorvastatin-lactone / ortho-hydroxy-atorvastatin lactone [extracellular]
- VMH 2HATVLACthc: Bicarbonate [cytosol] + 2-hydroxy-atorvastatin-lactone / ortho-hydroxy-atorvastatin lactone [extracellular] => Bicarbonate [extracellular] + 2-hydroxy-atorvastatin-lactone / ortho-hydroxy-atorvastatin lactone [cytosol]
